BPIFA2 (Homo sapiens): relations recorded in Comparative Toxicogenomics Database
This database curates links between chemicals and genes. Its gene-to-gene pairs are inferred by rule, often only because both genes are linked to the same chemical, so the cited papers may not show a direct effect.

BPIFA2 is affected by 3-methylcholanthrene [PMID 20348232]; aflatoxin B1 [PMID 30157460]; benzo[a]pyrene [PMID 20106945, 27901495]; calcitriol [PMID 16002434].
BPIFA2 is in a complex with AHR.